Reaction: Arg-Gly-Asp + H2O = Glycyl-L-aspartate + arginine
Not balanced or not checked.

The same reaction in each source database:
- SABIO-RK: H2O + Arg-Gly-Asp = Arginine + Glycyl-L-aspartate

Names: leucyl aminopeptidase
EC numbers: 3.4.11.1 (leucyl aminopeptidase)
Source identifiers: SABIO-RK 15469
MetaNetX MNXR194908
